Reaction: NADH (MNXM10) + H(+) (MNXM1) + 21-Hydroxy-5beta-pregnane-3,11,20-trione (MNXM3825) = 3alpha,21-Dihydroxy-5beta-pregnane-11,20-dione (MNXM2612) + NAD(+) (MNXM8)
Mass and charge balanced.
Compounds:
- NADH (MNXM10; chebi:57945), C21H27N7O14P2, charge -2, SMILES NC(=O)C1=CN([C@@H]2O[C@H](COP(=O)([O-])OP(=O)([O-])OC[C@H]3O[C@@H](N4C=NC5=C4N=CN=C5N)[C@H](O)[C@@H]3O)[C@@H](O)[C@H]2O)C=CC1
- H(+) (MNXM1; mnx:PROTON), H, charge 1, SMILES [H+]
- 21-Hydroxy-5beta-pregnane-3,11,20-trione (MNXM3825; chebi:1298), C21H30O4, charge 0, SMILES C[C@]12CCC(=O)CC1CC[C@@H]1[C@@H]2C(=O)C[C@]2(C)C(C(=O)CO)CC[C@@H]12
- 3alpha,21-Dihydroxy-5beta-pregnane-11,20-dione (MNXM2612; keggC:C05478), C21H32O4, charge 0, SMILES C[C@]12CC[C@@H](O)C[C@H]1CC[C@H]1[C@@H]3CC[C@H](C(=O)CO)[C@@]3(C)CC(=O)[C@@H]12
- NAD(+) (MNXM8; chebi:57540), C21H26N7O14P2, charge -1, SMILES NC(=O)C1=CC=C[N+]([C@@H]2O[C@H](COP(=O)([O-])OP(=O)([O-])OC[C@H]3O[C@@H](N4C=NC5=C4N=CN=C5N)[C@H](O)[C@@H]3O)[C@@H](O)[C@H]2O)=C1

The same reaction in each source database:
- KEGG: 3alpha,21-Dihydroxy-5beta-pregnane-11,20-dione + NAD+ <=> 21-Hydroxy-5beta-pregnane-3,11,20-trione + NADH + H+
- ModelSEED: NAD + 5beta-Pregnane-3alpha,21-diol-11,20-dione = NADH + H+ + 21-Hydroxy-5beta-pregnane-3,11,20-trione

Names: 3alpha,21-dihydroxy-5beta-pregnane-11,20-dione:NAD+ oxidoreductase (B-specific); 3alpha,21-Dihydroxy-5beta-pregnane-11,20-dione:NAD+ oxidoreductase (B-specific); (B-specific); 3alpha,21-Dihydroxy-5beta-pregnane-11,20-dione:NAD+ oxidoreductase; R04842; 3alpha-hydroxysteroid 3-dehydrogenase (Si-specific)
EC numbers: 1.1.1.50 (3alpha-hydroxysteroid 3-dehydrogenase (Si-specific))
Source identifiers: KEGG R04842, ModelSEED rxn03311
MetaNetX MNXR109157
